OptFlux repository model iMG746: Glycine and Serine Metabolism
Organism: an organism that the file does not name
6 reactions and 9 genes.

reaction | equation | compartment | EC | gene rule | PMID
phosphoglycerate dehydrogenase | 3-Phospho-D-glycerate + Nicotinamide-adenine-dinucleotide -> 3-Phosphohydroxypyruvate + H + Nicotinamide-adenine-dinucleotide--reduced | cytoplasm | 1.1.1.95 | Mbar_A1431 | -
phosphoserine transaminase | 3-Phosphohydroxypyruvate + L-Glutamate -> 2-Oxoglutarate + O-Phospho-L-serine | cytoplasm | 2.6.1.52 | Mbar_A1294 | -
phosphoserine phosphatase L serine | H2O + O-Phospho-L-serine -> Phosphate + L-Serine | cytoplasm | 3.1.3.3 | Mbar_A1093 or Mbar_A1094 or Mbar_A1590 | -
glycine hydroxymethyltransferase | L-Serine + 5-6-7-8-Tetrahydrofolate -> Glycine + H2O + 5-10-Methylenetetrahydrofolate | cytoplasm | - | Mbar_A2316 | -
Glycyl tRNA synthetase | ATP + Glycine + tRNA-Gly -> AMP + Glycyl-tRNA-Gly + Diphosphate | cytoplasm | 6.1.1.14 | Mbar_A1209 | -
Seryl tRNA synthetase | ATP + L-Serine + tRNA-Ser -> AMP + Diphosphate + L-Seryl-tRNA-Ser | cytoplasm | 6.1.1.11 | Mbar_A0541 or Mbar_A2126 | -

Genes: Mbar_A2316, Mbar_A1209, Mbar_A1431, Mbar_A1294, Mbar_A1093, Mbar_A1094, Mbar_A1590, Mbar_A0541, Mbar_A2126